Source: MiMeDB, the Microbial Metabolites Database

Reactions (main precursor => main product)
PC(18:3(6Z,9Z,12Z)/18:3(9Z,12Z,15Z)) => alpha-Linolenic acid; enzyme: Lipid droplet phospholipase 1; found in 1 microbe; source RHEA
PC(10:0/20:0) => Arachidic acid; enzyme: Lipid droplet phospholipase 1; found in 1 microbe; source RHEA
PC(12:0/20:0) => Arachidic acid; enzyme: Lipid droplet phospholipase 1; found in 1 microbe; source RHEA
PC(14:1(11Z)/20:0) => Arachidic acid; enzyme: Lipid droplet phospholipase 1; found in 1 microbe; source RHEA
PC(14:1(9Z)/20:0) => Arachidic acid; enzyme: Lipid droplet phospholipase 1; found in 1 microbe; source RHEA
PC(15:1(11Z)/20:0) => Arachidic acid; enzyme: Lipid droplet phospholipase 1; found in 1 microbe; source RHEA
PC(15:1(9Z)/20:0) => Arachidic acid; enzyme: Lipid droplet phospholipase 1; found in 1 microbe; source RHEA
PC(16:1(11Z)/20:0) => Arachidic acid; enzyme: Lipid droplet phospholipase 1; found in 1 microbe; source RHEA
PC(16:1(9Z)/20:0) => Arachidic acid; enzyme: Lipid droplet phospholipase 1; found in 1 microbe; source RHEA
PC(18:3(6Z,9Z,12Z)/20:0) => Arachidic acid; enzyme: Lipid droplet phospholipase 1; found in 1 microbe; source RHEA
PC(18:3(9Z,12Z,15Z)/20:0) => Arachidic acid; enzyme: Lipid droplet phospholipase 1; found in 1 microbe; source RHEA
PC(18:4(6Z,9Z,12Z,15Z)/20:0) => Arachidic acid; enzyme: Lipid droplet phospholipase 1; found in 1 microbe; source RHEA
PC(20:2(11Z,14Z)/20:0) => Arachidic acid; enzyme: Lipid droplet phospholipase 1; found in 1 microbe; source RHEA
PC(20:3(5Z,8Z,11Z)/20:0) => Arachidic acid; enzyme: Lipid droplet phospholipase 1; found in 1 microbe; source RHEA
PC(20:3(8Z,11Z,14Z)/20:0) => Arachidic acid; enzyme: Lipid droplet phospholipase 1; found in 1 microbe; source RHEA
PC(20:4(5Z,8Z,11Z,14Z)/20:0) => Arachidic acid; enzyme: Lipid droplet phospholipase 1; found in 1 microbe; source RHEA
PC(20:4(8Z,11Z,14Z,17Z)/20:0) => Arachidic acid; enzyme: Lipid droplet phospholipase 1; found in 1 microbe; source RHEA
PC(20:5(5Z,8Z,11Z,14Z,17Z)/20:0) => Arachidic acid; enzyme: Lipid droplet phospholipase 1; found in 1 microbe; source RHEA
PC(22:1(13Z)/20:0) => Arachidic acid; enzyme: Lipid droplet phospholipase 1; found in 1 microbe, among them Saccharomyces cerevisiae; source RHEA
PC(22:2(13Z,16Z)/20:0) => Arachidic acid; enzyme: Lipid droplet phospholipase 1; found in 1 microbe; source RHEA
PC(22:4(7Z,10Z,13Z,16Z)/20:0) => Arachidic acid; enzyme: Lipid droplet phospholipase 1; found in 1 microbe; source RHEA
PC(10:0/15:0) => Pentadecanoic acid; enzyme: Lipid droplet phospholipase 1; found in 1 microbe; source RHEA
PC(12:0/15:0) => Pentadecanoic acid; enzyme: Lipid droplet phospholipase 1; found in 1 microbe; source RHEA
PC(14:0/15:0) => Pentadecanoic acid; enzyme: Lipid droplet phospholipase 1; found in 1 microbe; source RHEA
PC(14:1(11Z)/15:0) => Pentadecanoic acid; enzyme: Lipid droplet phospholipase 1; found in 1 microbe; source RHEA
PC(14:1(9Z)/15:0) => Pentadecanoic acid; enzyme: Lipid droplet phospholipase 1; found in 1 microbe; source RHEA
PC(15:0/15:0) => Pentadecanoic acid; enzyme: Lipid droplet phospholipase 1; found in 1 microbe; source RHEA
PC(16:0/18:3(6Z,9Z,12Z)) => gamma-Linolenic acid; enzyme: Lipid droplet phospholipase 1; found in 1 microbe; source RHEA
PC(18:2(9Z,12Z)/18:3(6Z,9Z,12Z)) => gamma-Linolenic acid; enzyme: Lipid droplet phospholipase 1; found in 1 microbe; source RHEA
PC(16:1(9Z)/18:3(6Z,9Z,12Z)) => gamma-Linolenic acid; enzyme: Lipid droplet phospholipase 1; found in 1 microbe; source RHEA
PC(18:0/18:3(6Z,9Z,12Z)) => gamma-Linolenic acid; enzyme: Lipid droplet phospholipase 1; found in 1 microbe; source RHEA
PC(18:1(11Z)/18:3(6Z,9Z,12Z)) => gamma-Linolenic acid; enzyme: Lipid droplet phospholipase 1; found in 1 microbe; source RHEA
PC(18:1(9Z)/18:3(6Z,9Z,12Z)) => gamma-Linolenic acid; enzyme: Lipid droplet phospholipase 1; found in 1 microbe; source RHEA
PC(18:3(6Z,9Z,12Z)/18:3(6Z,9Z,12Z)) => gamma-Linolenic acid; enzyme: Lipid droplet phospholipase 1; found in 1 microbe; source RHEA
PC(18:3(9Z,12Z,15Z)/18:3(6Z,9Z,12Z)) => gamma-Linolenic acid; enzyme: Lipid droplet phospholipase 1; found in 1 microbe; source RHEA
PC(20:0/18:3(6Z,9Z,12Z)) => gamma-Linolenic acid; enzyme: Lipid droplet phospholipase 1; found in 1 microbe; source RHEA
PC(20:1(11Z)/18:3(6Z,9Z,12Z)) => gamma-Linolenic acid; enzyme: Lipid droplet phospholipase 1; found in 1 microbe; source RHEA
PC(20:2(11Z,14Z)/18:3(6Z,9Z,12Z)) => gamma-Linolenic acid; enzyme: Lipid droplet phospholipase 1; found in 1 microbe; source RHEA
PC(20:3(5Z,8Z,11Z)/18:3(6Z,9Z,12Z)) => gamma-Linolenic acid; enzyme: Lipid droplet phospholipase 1; found in 1 microbe, among them Saccharomyces cerevisiae; source RHEA
PC(20:3(8Z,11Z,14Z)/18:3(6Z,9Z,12Z)) => gamma-Linolenic acid; enzyme: Lipid droplet phospholipase 1; found in 1 microbe; source RHEA
PC(22:0/18:3(6Z,9Z,12Z)) => gamma-Linolenic acid; enzyme: Lipid droplet phospholipase 1; found in 1 microbe; source RHEA
PC(22:1(13Z)/18:3(6Z,9Z,12Z)) => gamma-Linolenic acid; enzyme: Lipid droplet phospholipase 1; found in 1 microbe; source RHEA
PC(22:2(13Z,16Z)/18:3(6Z,9Z,12Z)) => gamma-Linolenic acid; enzyme: Lipid droplet phospholipase 1; found in 1 microbe; source RHEA
PC(24:1(15Z)/18:3(6Z,9Z,12Z)) => gamma-Linolenic acid; enzyme: Lipid droplet phospholipase 1; found in 1 microbe; source RHEA
PC(16:0/20:5(5Z,8Z,11Z,14Z,17Z)) => Eicosapentaenoic acid; enzyme: Lipid droplet phospholipase 1; found in 1 microbe; source RHEA
PC(16:1(9Z)/20:5(5Z,8Z,11Z,14Z,17Z)) => Eicosapentaenoic acid; enzyme: Lipid droplet phospholipase 1; found in 1 microbe; source RHEA
PC(18:0/20:5(5Z,8Z,11Z,14Z,17Z)) => Eicosapentaenoic acid; enzyme: Lipid droplet phospholipase 1; found in 1 microbe; source RHEA
PC(18:1(11Z)/20:5(5Z,8Z,11Z,14Z,17Z)) => Eicosapentaenoic acid; enzyme: Lipid droplet phospholipase 1; found in 1 microbe; source RHEA
PC(18:1(9Z)/20:5(5Z,8Z,11Z,14Z,17Z)) => Eicosapentaenoic acid; enzyme: Lipid droplet phospholipase 1; found in 1 microbe; source RHEA
PC(20:0/20:5(5Z,8Z,11Z,14Z,17Z)) => Eicosapentaenoic acid; enzyme: Lipid droplet phospholipase 1; found in 1 microbe; source RHEA
PC(10:0/14:1(9Z)) => Myristoleic acid; enzyme: Lipid droplet phospholipase 1; found in 1 microbe, among them Saccharomyces cerevisiae; source RHEA
PC(12:0/14:1(9Z)) => Myristoleic acid; enzyme: Lipid droplet phospholipase 1; found in 1 microbe; source RHEA
PC(14:0/14:1(9Z)) => Myristoleic acid; enzyme: Lipid droplet phospholipase 1; found in 1 microbe; source RHEA
PC(14:1(11Z)/14:1(9Z)) => Myristoleic acid; enzyme: Lipid droplet phospholipase 1; found in 1 microbe; source RHEA
PC(14:1(9Z)/14:1(9Z)) => Myristoleic acid; enzyme: Lipid droplet phospholipase 1; found in 1 microbe, among them Saccharomyces cerevisiae; source RHEA
PC(16:1(9Z)/14:1(9Z)) => Myristoleic acid; enzyme: Lipid droplet phospholipase 1; found in 1 microbe; source RHEA
PC(18:0/14:1(9Z)) => Myristoleic acid; enzyme: Lipid droplet phospholipase 1; found in 1 microbe; source RHEA
PC(20:0/14:1(9Z)) => Myristoleic acid; enzyme: Lipid droplet phospholipase 1; found in 1 microbe; source RHEA
PC(20:1(11Z)/14:1(9Z)) => Myristoleic acid; enzyme: Lipid droplet phospholipase 1; found in 1 microbe; source RHEA
PC(20:2(11Z,14Z)/14:1(9Z)) => Myristoleic acid; enzyme: Lipid droplet phospholipase 1; found in 1 microbe; source RHEA
PC(20:3(5Z,8Z,11Z)/14:1(9Z)) => Myristoleic acid; enzyme: Lipid droplet phospholipase 1; found in 1 microbe; source RHEA
PC(20:3(8Z,11Z,14Z)/14:1(9Z)) => Myristoleic acid; enzyme: Lipid droplet phospholipase 1; found in 1 microbe; source RHEA
PC(22:0/14:1(9Z)) => Myristoleic acid; enzyme: Lipid droplet phospholipase 1; found in 1 microbe; source RHEA
PC(22:1(13Z)/14:1(9Z)) => Myristoleic acid; enzyme: Lipid droplet phospholipase 1; found in 1 microbe, among them Saccharomyces cerevisiae; source RHEA
PC(22:2(13Z,16Z)/14:1(9Z)) => Myristoleic acid; enzyme: Lipid droplet phospholipase 1; found in 1 microbe; source RHEA
PC(22:4(7Z,10Z,13Z,16Z)/14:1(9Z)) => Myristoleic acid; enzyme: Lipid droplet phospholipase 1; found in 1 microbe; source RHEA
PC(22:5(4Z,7Z,10Z,13Z,16Z)/14:1(9Z)) => Myristoleic acid; enzyme: Lipid droplet phospholipase 1; found in 1 microbe; source RHEA
PC(22:5(7Z,10Z,13Z,16Z,19Z)/14:1(9Z)) => Myristoleic acid; enzyme: Lipid droplet phospholipase 1; found in 1 microbe; source RHEA
PC(14:0/22:6(4Z,7Z,10Z,13Z,16Z,19Z)) => Docosahexaenoic acid; enzyme: Lipid droplet phospholipase 1; found in 1 microbe; source RHEA
PC(10:0/20:1(11Z)) => 11Z-Eicosenoic acid; enzyme: Lipid droplet phospholipase 1; found in 1 microbe; source RHEA
PC(12:0/20:1(11Z)) => 11Z-Eicosenoic acid; enzyme: Lipid droplet phospholipase 1; found in 1 microbe; source RHEA
PC(14:0/20:1(11Z)) => 11Z-Eicosenoic acid; enzyme: Lipid droplet phospholipase 1; found in 1 microbe; source RHEA
PC(14:1(11Z)/20:1(11Z)) => 11Z-Eicosenoic acid; enzyme: Lipid droplet phospholipase 1; found in 1 microbe; source RHEA
PC(14:1(9Z)/20:1(11Z)) => 11Z-Eicosenoic acid; enzyme: Lipid droplet phospholipase 1; found in 1 microbe; source RHEA
PC(15:0/20:1(11Z)) => 11Z-Eicosenoic acid; enzyme: Lipid droplet phospholipase 1; found in 1 microbe; source RHEA
PC(15:1(11Z)/20:1(11Z)) => 11Z-Eicosenoic acid; enzyme: Lipid droplet phospholipase 1; found in 1 microbe; source RHEA
PC(15:1(9Z)/20:1(11Z)) => 11Z-Eicosenoic acid; enzyme: Lipid droplet phospholipase 1; found in 1 microbe, among them Saccharomyces cerevisiae; source RHEA
PC(16:1(11Z)/20:1(11Z)) => 11Z-Eicosenoic acid; enzyme: Lipid droplet phospholipase 1; found in 1 microbe; source RHEA
PC(16:1(9Z)/20:1(11Z)) => 11Z-Eicosenoic acid; enzyme: Lipid droplet phospholipase 1; found in 1 microbe; source RHEA
PC(18:2(9Z,12Z)/20:1(11Z)) => 11Z-Eicosenoic acid; enzyme: Lipid droplet phospholipase 1; found in 1 microbe; source RHEA

Reaction type: Hydrolysis